5-aminoisoquinolinone
organism not stated, Comparative Toxicogenomics Database, MeSH C411425

5-aminoisoquinolinone results in decreased activity of protein:
- PARP1, PARP2 (PMID 21417348)
